Reaction: ATP + Pyridoxal <-> ADP + Pyridoxal phosphate (SABIO-RK)

Bacillus subtilis: pyridoxal kinase (EC 2.7.1.35), pdxK (P39610). Source: Characterization of two kinases involved in thiamine pyrophosphate and pyridoxal phosphate biosynthesis in Bacillus subtilis: 4-amino-5-hydroxymethyl-2methylpyrimidine kinase and pyridoxal kinase (PMID 14973012).
  - Pyridoxal + ATP => ADP + Pyridoxal phosphate; recombinant; pH 8, 37 °C; Km(Pyridoxal) 4.66e-05 M, concentration(Pyridoxal) 3e-05 to 0.0003 M, concentration(unknown compound) 6.7e-06 M, kcat/Km(Pyridoxal) 690 M^-1 s^-1, kcat 0.032 s^-1, concentration(ATP) 0.005 M
Dictyostelium discoideum: pyridoxal kinase (EC 2.7.1.35), pykA (Q55EK9). Source: Pyridoxal kinase knockout of Dictyostelium complemented by the human homologue (PMID 10930737).
  - ATP + Pyridoxal => Pyridoxal phosphate + ADP; rate law Michaelis-Menten; recombinant; pH 6.4, 37 °C; Km(Pyridoxal) 8.7e-06 M, concentration(ATP) 0.001 M, concentration(Pyridoxal) 1e-06 to 4e-06 M
Homo sapiens: pyridoxal kinase (EC 2.7.1.35), PDXK (O00764). Source: Human pyridoxal kinase: overexpression and properties of the recombinant enzyme (PMID 10987144).
  - Pyridoxal + ATP => ADP + Pyridoxal phosphate; tissue brain; cofactor Zn2+; Km(Pyridoxal) 9.7e-05 M, concentration(ATP) 0.0005 M, concentration(Zn2+) 0.0001 M
  - ATP + Pyridoxal => Pyridoxal phosphate + ADP; tissue brain; cofactor Zn2+; Km(ATP) 1.2e-05 M, concentration(Pyridoxal) 0.0005 M, concentration(Zn2+) 0.0001 M
Homo sapiens: pyridoxal kinase (EC 2.7.1.35), PDXK (O00764). Source: Crystal Structure of human pyridoxal kinase: structural basis of M(+) and M(2+) activation (PMID 17766369).
  - Pyridoxal + ATP => ADP + Pyridoxal phosphate; activated by Na+; concentration(Na+) 0.04 M, kcat 3.333 s^-1, concentration(ATP) 0.0001 to 0.001 M, concentration(Pyridoxal) 1e-05 to 0.0003 M, Km(ATP) 0.0005 M, Km(Pyridoxal) 75
  - ATP + Pyridoxal => Pyridoxal phosphate + ADP; activated by K+; concentration(Pyridoxal) 1e-05 to 0.0003 M, kcat 1.417 s^-1, concentration(ATP) 0.0001 to 0.001 M, concentration(K+) 0.04 M
  - ATP + Pyridoxal => ADP + Pyridoxal phosphate; activated by Na+; concentration(Na+) 0 to 0.04 M, Kd(Na+) 0.012 M
  - ATP + Pyridoxal => ADP + Pyridoxal phosphate; activated by K+; Kd(K+) 0.08 M, Kd(K+) 0.00012 M, concentration(K+) 0 to 0.04 M
Homo sapiens: pyridoxal kinase (EC 2.7.1.35), PDXK (O00764). Source: Kinetic and structural studies of the role of the active site residue Asp235 of human pyridoxal kinase (PMID 19351586).
  - ATP + Pyridoxal => Pyridoxal phosphate + ADP; Km(Pyridoxal) 2.4e-05 M, concentration(ATP) 0.0001 to 0.0008 M, kcat 0.4833 s^-1, concentration(Pyridoxal) 2e-05 to 0.0003 M, Km(ATP) 0.00019 M
  - Pyridoxal + ATP => Pyridoxal phosphate + ADP; kcat 0.2333 s^-1, Km(ATP) 0.00018 M, concentration(ATP) 0.0001 to 0.0008 M, concentration(Pyridoxal) 2e-05 to 0.0003 M, Km(Pyridoxal) 5.8e-05 M
  - ATP + Pyridoxal => Pyridoxal phosphate + ADP; Km(Pyridoxal) 0.00017 M, concentration(Pyridoxal) 2e-05 to 0.0003 M, concentration(ATP) 0.0001 to 0.0008 M, kcat 0.03167 s^-1, Km(ATP) 0.00017 M